Possible Homo sapiens genes, matched automatically to the figure's text: ELF2, ATF4, BCL2

Caption: The protein processing in the ER pathway in E. ulmoide response to F. oxysporum. Red color represents up-accumulated genes or proteins in this pathway, while the green color represents down-accumulated.
Paper: Combined analysis of the transcriptome and proteome of Eucommia ulmoides Oliv. (Duzhong) in response to Fusarium oxysporum . Yingxia Lu, et al. Front Chem. 2022;10:1053227. PMC9606346, F7
Pathway figure: Combined analysis of the transcriptome and proteome of Eucommia ulmoides Oliv. (Duzhong) in response to Fusarium oxysporum
